Organism: Marinobacter nauticus (strain ATCC 700491 / DSM 11845 / VT8) (Marinobacter aquaeolei)

Sub-pathway: malonyl-CoA from acetyl-CoA
Step 1 of 1: Acetyl-coenzyme A carboxylase carboxyl transferase subunit alpha, gene accA (Maqu_0917), UniProt A1TZ44, EC 2.1.3.15
  N(6)-carboxybiotinyl-L-lysyl-[protein] + acetyl-CoA = N(6)-biotinyl-L-lysyl-[protein] + malonyl-CoA [RHEA:54728]
  Location: Cytoplasm
  Function: Component of the acetyl coenzyme A carboxylase (ACC) complex. First, biotin carboxylase catalyzes the carboxylation of biotin on its carrier protein (BCCP) and then the CO(2) group is transferred by the carboxyltransferase to acetyl-CoA to form malonyl-CoA.
  Evidence for the pathway: by sequence model
Step 1 of 1: Acetyl-coenzyme A carboxylase carboxyl transferase subunit beta, gene accD (Maqu_1556), UniProt A1U0X1, EC 2.1.3.15
  N(6)-carboxybiotinyl-L-lysyl-[protein] + acetyl-CoA = N(6)-biotinyl-L-lysyl-[protein] + malonyl-CoA [RHEA:54728]
  Cofactors: Zn(2+)
  Location: Cytoplasm
  Function: Component of the acetyl coenzyme A carboxylase (ACC) complex. Biotin carboxylase (BC) catalyzes the carboxylation of biotin on its carrier protein (BCCP) and then the CO(2) group is transferred by the transcarboxylase to acetyl-CoA to form malonyl-CoA.
  Evidence for the pathway: by sequence model

Pathway: malonyl-CoA biosynthesis (lipid metabolism) in Marinobacter nauticus (strain ATCC 700491 / DSM 11845 / VT8) (Marinobacter aquaeolei).
